Reduced antibody production
Key event 2398, AOP-Wiki

Level of organisation: Cellular
Upstream events: Diminished differentiation of activated B lymphocytes
Downstream events: Diminished vaccine response

Part of:
- PPARgamma activation leads to a diminished vaccine response (AOP 618, as key event)